A KEGG ortholog group

Pathways
  Endocytosis (map04144)
  IgSF CAM signaling (map04517)
  Adherens junction (map04520)
  Regulation of actin cytoskeleton (map04810)
  Bacterial invasion of epithelial cells (map05100)
  Pathogenic Escherichia coli infection (map05130)
  Shigellosis (map05131)
  Salmonella infection (map05132)
  Yersinia infection (map05135)

Functional classification
  KEGG Orthology (KO) > Brite Hierarchies > Protein families: genetic information processing > Membrane trafficking
  KEGG Orthology (KO) > Brite Hierarchies > Protein families: signaling and cellular processes > Cytoskeleton proteins
  Membrane trafficking > Others > Actin-binding proteins > Nucleation-promoting factors (NPFs)
  Cytoskeleton proteins > Eukaryotic cytoskeleton proteins > Actin filaments / Microfilaments > Actin-binding proteins > WASP / WAVE

The ortholog described above: neural Wiskott-Aldrich syndrome protein
KEGG ortholog K23612
Symbol: WASL

Genes in model organisms
  Homo sapiens (human): WASL
  Mus musculus (house mouse): Wasl
  Drosophila melanogaster (fruit fly): WASp
  Caenorhabditis elegans (nematode): wsp-1
  Saccharomyces cerevisiae (budding yeast): LAS17
  Rattus norvegicus (rat): Wasl
  Danio rerio (zebrafish): wasla, waslb
  Schizosaccharomyces pombe (fission yeast): wsp1

References
  Fukuoka M et al. Identification of N-WASP homologs in human and rat brain. Gene 196:43-8 (1997) PMID:9322739
